Hdac2 (MGI:MGI:1097691)
GO-CAM causal activity model. Organism: Mus musculus.

Annotated activities:
- Hdac2 has RNA polymerase II cis-regulatory region sequence-specific DNA binding [PMID 24137001]
- Hdac2 has chromatin DNA binding [PMID 18458156]
- Hdac2 has chromatin binding [PMID 17392792]
- Hdac2 has histone deacetylase activity [PMID 12975471]
- Hdac2 acts causally upstream of or within negative regulation of transcription by RNA polymerase II [PMID 10431247]
- Hdac2 acts causally upstream of or within cellular response to trichostatin A [PMID 24137001]
- Hdac2 acts causally upstream of or within regulation of protein deacetylation [PMID 20833366]
- Hdac2 acts causally upstream of or within positive regulation of oligodendrocyte differentiation (occurs in cerebral cortex) [PMID 19503085]
- Hdac2 acts causally upstream of or within negative regulation of intrinsic apoptotic signaling pathway [PMID 21093383]
- Hdac2 acts causally upstream of or within regulation of phosphatidylinositol 3-kinase/protein kinase B signal transduction [PMID 17322895]
- Hdac2 acts causally upstream of or within neuron differentiation [PMID 19380719]
- Hdac2 acts causally upstream of or within hippocampus development [PMID 19380719]
- Hdac2 acts causally upstream of or within obsolete positive regulation of DNA-binding transcription factor activity [PMID 20833366]
- Hdac2 acts causally upstream of or within negative regulation of canonical Wnt signaling pathway [PMID 19503085]
- Hdac2 acts causally upstream of or within regulation of sarcomere organization [PMID 17322895]
- Hdac2 acts causally upstream of or within negative regulation of cardiac muscle cell proliferation [PMID 17322895]
- Hdac2 acts causally upstream of or within cardiac muscle cell development (occurs in ventricle cardiac muscle) [PMID 17322895]
- Hdac2 acts causally upstream of or within positive regulation of oligodendrocyte differentiation (occurs in spinal cord) [PMID 19503085]
- Hdac2 has protein binding; input Mta2 [PMID 11836251]
- Hdac2 has protein binding [PMID 11101889]
- Hdac2 has protein binding; input Hopx [PMID 12975471]
- Hdac2 has protein binding; input Smyd1 [PMID 11923873]
- Hdac2 has protein binding; input Hdac1 [PMID 11836251]
- Hdac2 has protein binding; input Dnmt1 [PMID 10888872]
- Hdac2 has protein binding; input Sall1 [PMID 11836251]
- Hdac2 has protein binding; input Rbbp7 [PMID 11836251]
- Hdac2 has protein binding; input Mta1 [PMID 11836251]
- Hdac2 has protein binding; input Hdac2 [PMID 11836251]
- Hdac2 has protein binding; input Tcf7l2 [PMID 19503085]
- Hdac2 has protein binding; input Gata4 [PMID 20833366]
Other statements:
- Hdac2 (located in heterochromatin (part of inner cell mass; part of early embryonic cell (metazoa))) [PMID 14643676]
- Hdac2 (located in heterochromatin (part of trophectoderm; part of trophectodermal cell)) [PMID 14643676]
- Hdac2 (located in heterochromatin) [PMID 14519686]
- Hdac2 (located in nucleus (part of early embryonic cell (metazoa); part of embryo)) [PMID 20720167]
- Hdac2 (located in nucleus) [PMID 22770845]
- Hdac2 (located in replication fork) [PMID 10888872]
- Hdac2 (part of transcription regulator complex) [PMID 17182846]
- Hdac2 (part of transcription repressor complex) [PMID 17182846]